MNXR98640: Hydrogen peroxide exchange

Reaction: H2O2 (MNXM732620) [side 1] = H2O2 (MNXM732620) [side 2]
Mass and charge balanced. Transport between compartments.

The same reaction in each source database:
- BiGG EX_h2o2_e (Hydrogen peroxide exchange): Hydrogen peroxide [model boundary] = Hydrogen peroxide [extracellular]
- BiGG H2O2t (Hydrogen peroxide transport via diffusion): Hydrogen peroxide [cytosol] = Hydrogen peroxide [extracellular]
- BiGG H2O2ter (Hydrogen peroxide transport, endoplasmic reticulum): Hydrogen peroxide [endoplasmic reticulum] = Hydrogen peroxide [cytosol]
- BiGG H2O2tex (Hydrogen peroxide transport via diffusion (external)): Hydrogen peroxide [periplasm] = Hydrogen peroxide [extracellular]
- BiGG H2O2th (Hydrogen peroxide apicoplast transport via diffusion needed for activity of thioredoxins): Hydrogen peroxide [chloroplast] = Hydrogen peroxide [cytosol]
- BiGG H2O2tly (Hydrogen peroxide lysosomal transport via diffusion): Hydrogen peroxide [lysosome] = Hydrogen peroxide [cytosol]
- BiGG H2O2tm (Hydrogen peroxide transport via diffusion, mitochondria): Hydrogen peroxide [mitochondrion] = Hydrogen peroxide [cytosol]
- BiGG H2O2tn (Hydrogen peroxide nuclear transport): Hydrogen peroxide [nucleus] = Hydrogen peroxide [cytosol]
- BiGG H2O2tp (Hydrogen peroxide transport via diffusion, glyoxysome): Hydrogen peroxide [peroxisome] = Hydrogen peroxide [cytosol]
- MetaCyc TRANS-RXN-284 (diffusion of hydrogen peroxide across the inner membrane): hydrogen peroxide [outside] <=> hydrogen peroxide [inside]
- MetaCyc TRANS-RXN0-572 (diffusion of hydrogen peroxide across the outer membrane): hydrogen peroxide [inside] <=> hydrogen peroxide [outside]
- Rhea 74375: H2O2(out) = H2O2(in)
- ModelSEED rxn08685 (hydrogen peroxide transport via diffusion (external); H2O2tex; R_Intracellular_H2O2_transport; diffusion of hydrogen peroxide across the inner membrane; diffusion of hydrogen peroxide across the outer membrane; hydrogen peroxide transport; hydrogen peroxide transport via diffusion): H2O2 [inside] = H2O2 [outside]
- ModelSEED rxn13308 (hydrogen peroxide nuclear transport; H2O2tn; R_Intracellular_H2O2_transport; diffusion of hydrogen peroxide across the inner membrane; diffusion of hydrogen peroxide across the outer membrane; hydrogen peroxide transport; hydrogen peroxide transport via diffusion; hydrogen peroxide transport via diffusion (external)): H2O2 [inside] = H2O2 [outside]
- ModelSEED rxn31565 (R_Intracellular_H2O2_transport_between_cytosol_and_peroxisome; R_Intracellular_H2O2_transport; R_cxTrasport_C00027; diffusion of hydrogen peroxide across the inner membrane; diffusion of hydrogen peroxide across the outer membrane; hydrogen peroxide transport; hydrogen peroxide transport via diffusion; hydrogen peroxide transport via diffusion (external)): H2O2 [inside] = H2O2 [outside]
- ModelSEED rxn34504 (hydrogen peroxide transport via diffusion, mitochondria; R_H2O2tm; R_Intracellular_H2O2_transport; diffusion of hydrogen peroxide across the inner membrane; diffusion of hydrogen peroxide across the outer membrane; hydrogen peroxide transport; hydrogen peroxide transport via diffusion; hydrogen peroxide transport via diffusion (external)): H2O2 [inside] = H2O2 [outside]
- VMH H2O2itr: Hydrogen peroxide [endoplasmic reticulum] => Hydrogen peroxide [cytosol]
- VMH H2O2t: Hydrogen peroxide [extracellular] => Hydrogen peroxide [cytosol]
- VMH H2O2tly: Hydrogen peroxide [cytosol] => Hydrogen peroxide [lysosome]
- VMH H2O2tm: Hydrogen peroxide [cytosol] => Hydrogen peroxide [mitochondrion]
- VMH H2O2tn: Hydrogen peroxide [cytosol] => Hydrogen peroxide [nucleus]
- VMH H2O2tp: Hydrogen peroxide [cytosol] => Hydrogen peroxide [peroxisome]
